Organism: Homo sapiens
Source: DisGeNet, disease

Members (2):
- GNAS, STX16

Category: PSEUDOHYPOPARATHYROIDISM, TYPE IB